Ganglioside GD2(d18:0)
======================

SwissLipids class SLM:000758465.
Synonyms: N-acetyl-beta-D-galactosaminyl-(1->4)-[N-acetyl-alpha-neuraminosyl-(2->8)-N-acetyl-alpha-neuraminosyl-(2->3)]-beta-D-galactosyl-(1->4)-beta-D-glucosyl-(1<->1')-ceramide(d18:0)(2-)
Parent class: Ganglioside GD2
Formula: C61H103N4O34R
SMILES: [C@@]1(O[C@H]2[C@H]([C@H](O[C@H]([C@@H]2O)O[C@@H]3[C@H](O[C@@H](OC[C@@H]([C@@H](CCCCCCCCCCCCCCC)O)NC(=O)*)[C@@H]([C@H]3O)O)CO)CO)O[C@H]4[C@@H]([C@H]([C@@H](O)[C@H](O4)CO)O)NC(C)=O)(O[C@]([C@H](NC(=O)C)[C@H](C1)O)([C@@H]([C@H](O[C@]5(O[C@]([C@@H]([C@H](C5)O)NC(C)=O)([C@@H]([C@@H](CO)O)O)[H])C([O-])=O)CO)O)[H])C([O-])=O
ChEBI: CHEBI:141659
Lipid structures in the class: 85